hsa-miR-891b
Homo sapiens, miRTarBase

Content: experimentally tested microRNA to target interactions; genes are those of the organism named

Repressed targets with strong evidence (1):
- CBLB (Cbl proto-oncogene B): Luciferase reporter assay, qRT-PCR, Western blot (site UUUACAGUUUGGCAAAGUUGCA, UUUACAGUUUGGCAUUCAACGA); PMID 27494897

Weak evidence from HITS-CLIP, PMID 19536157 (5):
DIP2A, PKHD1, RHOJ, RNF125, SPTLC3

Weak evidence from HITS-CLIP, PMID 23313552 (6):
- FAM241A (family with sequence similarity 241 member A)
- CNDP1 (carnosine dipeptidase 1)
- CYCS (cytochrome c, somatic)
- LACTB (lactamase beta)
- CAMK2N1 (calcium/calmodulin dependent protein kinase II inhibitor 1)
- P3H2 (prolyl 3-hydroxylase 2)

Weak evidence from HITS-CLIP, PMID 23824327 (13):
ARSK, HHIPL1, HMGB1, IBA57, MELK, MTX3, PEX26, RRP1B, SRPRB, TLR8, USP14, WT1, ZNF551

Weak evidence from PAR-CLIP, PMID 20371350 (4):
CDK2AP2 CEP43 ENTPD1 ZNF207

Weak evidence from PAR-CLIP, PMID 21572407 (8):
- TCF7L2 (transcription factor 7 like 2)
- ARL8A (ARF like GTPase 8A)
- PTPRD (protein tyrosine phosphatase receptor type D)
- ITGA2 (integrin subunit alpha 2)
- PTBP3 (polypyrimidine tract binding protein 3)
- PISD (phosphatidylserine decarboxylase)
- CD2AP (CD2 associated protein)
- NUP43 (nucleoporin 43)

Weak evidence from PAR-CLIP, PMID 22012620 (3):
- FKBP9 (FKBP prolyl isomerase 9)
- GATA6 (GATA binding protein 6)
- PTAR1 (protein prenyltransferase alpha subunit repeat containing 1)

Weak evidence from PAR-CLIP, PMID 22100165 (3):
SYNCRIP, WNK3, SLC39A9

Weak evidence from PAR-CLIP, PMID 23446348 (5):
CSDE1, RNF11, CALM2, TNRC6B, GTF2H1

Weak evidence from PAR-CLIP, PMID 23592263 (3):
FZD6, PSMA1, SLC16A6

Weak evidence from PAR-CLIP, PMID 24398324 (1):
CCND1

Weak evidence from PAR-CLIP, PMID 26701625 (1):
SPRY4

Weak evidence from PAR-CLIP, PMID 27292025 (4):
FBXO21, SALL1, ZNF106, DFFA
